Pathway: enniatin biosynthesis
Organism: Gibberella pulicaris

Class: Antibiotic biosynthesis

Member: Enniatin synthase, UniProt Q00868, EC 6.3.2.-, 2.1.1.-
  Cofactors: pantetheine 4'-phosphate
  Function: Nonribosomal peptide synthetase that synthesizes enniatin by coupling three D-hydroxycarboxylic acids and three L-amino acids via amide and ester bonds in an alternating fashion (By similarity). Whereas ESYN1 can accept different amino acids as precursors (L -valine, L-isoleucine or L-leucine), only one species of D-hydroxycarboxylic acid can be found in natural enniatin isolates (D-hydroxyisovaleric acid, D-Hiv) (By similarity). D-Hiv stems from L-valine deanimation by a valine aminotransferase to 2-keto-isovaleric acid (2-Kiv), which becomes subsequently reduced by a keto-isovaleric acid reductase (KivR) to D-Hiv (By similarity). Peptide bond formation and N-methylation of the amino acid occur before three enzyme-bound dipeptidols are condensed to a hexapeptidol (By similarity).
  Evidence for the pathway: by similarity
